WDR75: pathway-derived functional interactions
Reactome functional interaction network. Organism: Homo sapiens.

- WDR75 acts on [activation, same complex, shared input] BMS1, DCAF13, DDX47, DDX49, DDX52, DHX37, EMG1, FBL, FCF1, IMP3, IMP4, KRR1, MPHOSPH10, NOC4L, NOL6, NOP14, NOP56, NOP58, PDCD11, PWP2, RCL1, RPS14, RPS2, RPS6, RPS7, RPS9, RRP36, RRP7A, RRP9, SNU13, TBL3, UTP11, UTP14A, UTP18, UTP20, UTP25, UTP3, UTP6, WDR3, WDR36, WDR46.
- WDR75 acts on and is acted on by [activation, catalysis] XRN2.
- WDR75 is acted on by [activation, catalysis, same reaction] MTREX.
- WDR75 is acted on by [activation, catalysis] EXOSC10, EXOSC5.
- WDR75 is acted on by [activation] BOP1, NOL12, RBM28, RRP1.
- WDR75 is acted on by [catalysis] C1D, EXOSC1, EXOSC2, EXOSC3, EXOSC4, EXOSC6, EXOSC7, EXOSC8, EXOSC9, MPHOSPH6.
- WDR75 is functionally linked, without direction, to [same complex, shared input] HEATR1, NOL11, UTP15, UTP4, WDR43.
- WDR75 is functionally linked, without direction, to [same reaction] FTSJ3, NCL, NIP7, RPS11, RPS13, RPS15A, RPS16, RPS23, RPS24, RPS27, RPS27L, RPS28, RPS3A, RPS5, RPS8.